# transcription initiation factor TFIID TATA-box-binding protein
KEGG ortholog K03120
Symbol: TBP, tbp

Pathways:
  Basal transcription factors (map03022)
  Huntington disease (map05016)
  Spinocerebellar ataxia (map05017)
  Human papillomavirus infection (map05165)
  Human T-cell leukemia virus 1 infection (map05166)
  Viral carcinogenesis (map05203)

Diseases:
  Spinocerebellar ataxia (SCA) (H00063)
  Huntington disease-like syndrome (H01243)

Functional classification:
  KEGG Orthology (KO) > Brite Hierarchies > Protein families: genetic information processing > Transcription factors
  KEGG Orthology (KO) > Brite Hierarchies > Protein families: genetic information processing > Transcription machinery
  Transcription factors > Eukaryotic type > beta-Scaffold factors with minor groove contacts > TATA-binding proteins
  Transcription machinery > Eukaryotic type > RNA polymerase II system > Basal transcription factors > TFIID
  Transcription machinery > Eukaryotic type > RNA polymerase III system > Basal transcription factors > TFIIIB
  Transcription machinery > Eukaryotic type > RNA polymerase I system > Basal transcription factors > SL1/TIF-1B

Genes in model organisms:
  Homo sapiens (human): TBPL2, TBP, TBPL1
  Mus musculus (house mouse): Tbp, Tbpl2, Tbpl1
  Drosophila melanogaster (fruit fly): Trf2, Trf, Tbp
  Caenorhabditis elegans (nematode): tlf-1, tbp-1
  Saccharomyces cerevisiae (budding yeast): SPT15
  Arabidopsis thaliana (thale cress): TBP2, TBP1
  Rattus norvegicus (rat): Tbp, Tbpl2, Tbpl1
  Danio rerio (zebrafish): tbp, tbpl1, tbpl2
  Schizosaccharomyces pombe (fission yeast): tbp1
  Oryza sativa japonica (Japanese rice): TBP-2, 4348699, 4352633

References:
  Friedrich JK et al. TBP-TAF complex SL1 directs RNA polymerase I pre-initiation complex formation and stabilizes upstream binding factor at the rDNA promoter. J Biol Chem 280:29551-8 (2005) doi:10.1074/jbc.M501595200
  Martinez E. Multi-protein complexes in eukaryotic gene transcription. Plant Mol Biol 50:925-47 (2002) doi:10.1023/A:1021258713850
  Peterson MG et al. Functional domains and upstream activation properties of cloned human TATA binding protein. Science 248:1625-30 (1990) PMID:2363050
